Cytarabine (part 1 of 2)
Homo sapiens, Comparative Toxicogenomics Database, MeSH D003561

Cytarabine results in decreased expression of mRNA:
- ACTC1, ADAM19, ADAMTS1, ADAMTS9, AFAP1L2, AHNAK, AKR1B15, ALPK2, ANGPTL2, ANKS1A, ANXA2, ANXA6, ANXA8, ANXA8L1, APLNR, AQP1, ARG2, ARHGAP44, ARHGDIB, ARHGEF3, ART4, ART5, ATF3, ATP1B1, ATP7B, ATP8B4, AXL, CSRNP1, B4GALT7, BAG3, BAIAP2L1, BCAR3, BCAS4, BMP4, BMP5, BNC1, BNC2, BPNT2, BST2, C2CD2, CA12, CAB39L, CALB2, CAPN1, CARMIL1, CAVIN1, CAVIN3, CCDC102A, CCKBR, CCND3, CD44, CDC42EP5, CDH11, CDH3, CDKN1C, CEBPD, CEMIP, CHN1, CITED2, CLDN15, CLEC1B, COBLL1, COL13A1, COL18A1, COL1A1, COL1A2, COL3A1, COL5A1, COL5A2, COL6A2, COL6A3, COLEC12, CPZ, CRISPLD2, CRTAP, CRYAB, CSNK1D, CTSH, CTSL, CYB5A, CYB5D1, CYB5R2, CYBA, CYP27A1, CYP4X1, DAB2, DCN, DDR2, DEPTOR, DHCR24, DNAH2, DOK4, DSC2, DSC3, EEF2, EFEMP2, EFHD1, EFNA1, EGFL6, EGFLAM, EIF4H, ENO3, EXOG, EXT2, EZR, FBLN1, FBXO2, FLNC, FLRT2, FMO1, FMO4, FRZB, FYB2, GABARAPL1, GALNT10, GATA5, GBP4, GCA, GCNT2, GHR, GLS, GNB3, GPER1, GPR83, GPRC5C, GRPR, GUCY1A1, GYG2, H1-2, H2AJ, HAND1, HAND2, HAPLN1, HAS2, HCFC1R1, HLA-DRB5, HMGCS2, HNRNPA3, HOXB4, HOXB6, HOXB8, HOXB-AS3, HOXC6, HOXC8, HS3ST1, HTRA1, IFIT1, IGFBP3, IGFBP5, ITGB5 (PMID 21198554)
- ITM2C, KANK4, KCNN2, KCTD12, KDELR3, KIAA1671, KLHL41, KLK6, KRT19, KRT24, KRT8, KYNU, LBH, LEPR, LINC00305, LINC00312, LMCD1, LOX, LOXL4, LRBA, LRFN5, LRP1B, LRRC32, LRRC41, LRRN2, LRRN4, LUM, LY6H, LYN, MAB21L2, MARCHF3, MATN2, MCOLN3, MDK, MERTK, MFAP4, MGARP, MGP, MINDY4, MIR22HG, MMP23B, MPZL1, MSX1, MT1A, MT1E, MT1IP, MT1P3, MT1X, MT2A, MVB12A, MXRA7, MYADM, MYDGF, MYL4, MYL7, MYLIP, MYOF, NAV2, NDRG1, NDRG2, NHERF1, NIBAN2, NOX4, NPY, NRIP3, NTM, ODAM, OLFML3, OLR1, OSBPL10, OSR1, P4HA2, PAGE4, PALS2, PAMR1, PARM1, PCDH20, PCDH7, PCED1B, PCSK5, PDGFRB, PDPN, PFKP, PGM5, PHACTR2, PIGH, PITX1, PITX2, PKIA, PKP2, PLAC9, PLAT, PLD3, PLEKHG3, PLIN3, PLLP, PLOD1, PLTP, PMP22, PODXL, POSTN, POU5F1P4, PPIC, PPM1M, PPT2, PRICKLE1, PRNP, PRPH, PRSS35, PTH1R, QPRT, RAB37, RAMP1, RELN, RERG, REXO4, RGL1, RGS1, RGS13, RGS4, RHOC, RHPN2, RPP25, RRAS, RSPO2, RSRP1, S100A10, S100A4, SARAF, SBSPON, SCYL1, SDC4, SEC14L1, SELENOM, SERPINB6, SERPINB9, SERPINH1, SERTAD1, SH3RF2, SIPA1L2, SLC16A3, SLC2A1, SLC39A2, SLC40A1, SLC47A1, SLC4A8, SLC5A12, SLC7A2, SLC7A7, SLIT2 (PMID 21198554)
- SLITRK3, SLN, SMAD6, SMOC2, SMPDL3A, SNAI2, SND1, SNF8, SPARC, SPIN4, SPON1, SPTLC3, ST3GAL1, ST3GAL6, ST6GALNAC3, ST6GALNAC6, STOM, STON1, SURF4, SVEP1, TAC3, TBC1D4, TCF21, TCF25, TECRL, TEK, TENT5A, TENT5C, TFPI, TGFBR3, TIMP1, TLN2, TMED1, TMED9, TMEM200A, TMEM45A, TMEM88, TMEM98, TNFAIP3, TNNT2, TPK1, TPST1, TRIM5, TRIM6, TRPV2, TSPAN4, TSPO, TST, U2AF1, VASN, VGLL4, VRK2, WFDC3, WIPF1, YIF1A, ZC3HAV1, ZFPM2, ZNF467, ZNF702P, ZNRF2P1 (PMID 21198554)
- DALRD3, DBN1, DUSP4, H4C3, MED9, PARD6A, PDE6D, PRRC2C, PSTPIP2, RABGGTB, RAD23A, RBM34, RECQL5, SLITRK5, THY1, USP7 (PMID 19194470)
- BORA, CDCA8, CKS2, KPNA2, PRC1, PSRC1, UBE2C (PMID 17374387)
- HEY1, SESN3, SLC12A6, ST3GAL5, TNFRSF19 (PMID 33770205)
- TK1, TK2 (PMID 12893260)
- BCL2 (PMID 1450413)

Cytarabine results in increased expression of mRNA:
- ACTA1, ADGRB3, AIF1L, ANKRD36C, ANO8, ATL1, ATN1, BHLHE22, CAMK2N1, CCDC112, CCDC15, CCNE2, CELF3, CKB, CNIH2, CNR1, CNTFR, CNTRL, COL9A1, CRABP1, DISP3, EGFEM1P, FABP7, FSIP1, FYN, GABRP, GAP43, GPM6A, GPR19, GRIA2, GUSBP1, HES5, HOXA2, HOXA5, INA, IRX5, JAM2, KIF15, LHFPL6, LIMCH1, LRIG1, LRRN3, MAGI1, MAP2, MBTD1, MEGF10, MEIS1, MIR99AHG, MTUS1, MXD3, NCALD, NELL2, NES, NFIB, NMU, NOVA1, NPPB, NTNG1, PAX6, PDE1A, PDE1B, PDE4B, PDLIM3, PELI1, PHYHIPL, PLCH1, PLP1, PMEL, PODXL2, PRDM8, PSD3, PTPRZ1, RASSF2, RGMB, RGS20, ROBO3, RPRML, RTN1, RWDD1, SCAMP5, SEMA5B, SFRP1, SFRP2, SGIP1, SLC16A9, SLC17A6, SLFN11, SNAP91, SORBS2, SOX21, SOX3, SPAG16, SPATA7, SPINK1, SRGAP3, SSUH2, ST18, SYTL2, TAC1, TAGLN, TCEAL7, TCF12, TFF3, THBS1, TMEM62, TMSB15B, TNRC6A, TTYH1, VCAM1, ZFHX4, ZNF423 (PMID 21198554)
- ACAP1, APOBEC3B, ATP10D, BIN2, BRCA2, C3AR1, CD8A, CXCR4, CYTH1, DENND1A, DHFR, ENTPD1, FAM111A, FCGR2A, FCGR2C, GABARAPL3, GRK5, GSTCD, GTPBP1, HSPA6, LY75, LYZ, NDC80, RAB5B, RAD51, RNASE2, RRM2, S100P, SERPINA1, SLA, SLC43A3, SRGN, TFE3, TNFSF10, TRGV9, UBL3, VEZF1, XRCC1, ZSCAN31 (PMID 19194470)
- ATF3, CDK5R1, CDKN1A, E2F8, FAS, GADD45A, ZNF282, ZNF383 (PMID 33770205)
- CXCL8, TNF, TP53 (PMID 39613235)
- ANXA2 (PMID 12165291)
- JUN (PMID 1450413)

Cytarabine results in increased expression of protein:
- BAX, TP53 (PMID 10200513)
- IL6, TNF (PMID 11745875)
- ARL6IP5 (PMID 16430862)
- B2M (PMID 11096300)
- CDKN1A (PMID 17977830)
- NPPB (PMID 16151589)
- PRL (PMID 8312290)
- TNFRSF10B (PMID 18549619)

Cytarabine results in decreased expression of protein:
- MAP2, NES, PAX6, TH, TUBB3 (PMID 21198554)
- BCL2 (PMID 16129037)
- MCL1 (PMID 16818278)

Cytarabine affects the localization of protein:
- GAPDH (PMID 19628630)
- PLCB2 (PMID 9295281)
- PLG (PMID 12165291)
- TRPV1 (PMID 18414789)

Cytarabine results in decreased activity of protein:
- TK1, TK2 (PMID 12893260)
- GAPDH (PMID 19628630)
- RELA (PMID 12853972)

Cytarabine results in increased expression of:
- ABCB1 (PMID 11573427)
- JUN (PMID 7949469)

Cytarabine results in increased degradation of protein:
- BCL2 (PMID 12853972)
- PARP1 (PMID 8840993)

Cytarabine results in increased activity of protein:
- CASP3 (PMID 12781215)
- TP53 (PMID 22010212)

Cytarabine results in increased phosphorylation of protein:
- H2AX (PMID 19628630)
- TP53 (PMID 10200513)

Cytarabine results in increased expression of protein alternative form:
- AHI1 (PMID 19379585)

Cytarabine binds to protein:
- DCK (PMID 1318170)

Cytarabine affects the expression of protein:
- F2 (PMID 12542493)

Cytarabine results in increased secretion of protein:
- HMGB1 (PMID 27807322)

Cytarabine results in decreased phosphorylation of protein:
- RELA (PMID 12853972)

Cytarabine affects the activity of protein:
- TP53 (PMID 35435491)

Cytarabine metabolite affects the activity of protein:
- TP53 (PMID 35435491)

Interactions in context:
- ABCB1 protein affects the susceptibility to Cytarabine (PMID 17852453)
- ABCC1 protein affects the susceptibility to Cytarabine (PMID 17852453)
- [Cytarabine results in increased expression of TP53 protein] which results in increased expression of BAX protein (PMID 10200513)
- BCL2 protein inhibits the reaction [Cytarabine results in increased cleavage of and results in increased activity of CASP3 protein] (PMID 8840993)
- BCL2 protein inhibits the reaction [Cytarabine results in increased degradation of PARP1 protein] (PMID 8840993)
- [Cytarabine co-treated with Fatty Acids, Omega-3] results in decreased expression of BCL2 mRNA (PMID 39613235)
- [Cytarabine co-treated with [Fatty Acids, Omega-3 results in increased abundance of [Eicosapentaenoic Acid co-treated with Docosahexaenoic Acids]]] results in decreased expression of BCL2 mRNA (PMID 39613235)
- [Cytarabine co-treated with [[ferric ammonium citrate results in increased abundance of Iron] co-treated with [Fatty Acids, Omega-3 results in increased abundance of [Eicosapentaenoic Acid co-treated with Docosahexaenoic Acids]]]] results in decreased expression of BCL2 mRNA (PMID 39613235)
- [Cytarabine co-treated with [ferric ammonium citrate results in increased abundance of Iron]] results in decreased expression of BCL2 mRNA (PMID 39613235)
- [Doxorubicin co-treated with Dexamethasone co-treated with Vincristine co-treated with Cytarabine co-treated with Mercaptopurine co-treated with Methotrexate co-treated with Cyclophosphamide co-treated with Enzymes and Coenzymes] results in increased expression of BCL2 protein (PMID 21182165)
- edelfosine promotes the reaction [Cytarabine results in decreased expression of BCL2 protein] (PMID 9295281)
- BCL2L1 protein inhibits the reaction [Cytarabine results in increased cleavage of and results in increased activity of CASP3 protein] (PMID 8840993)
- BCL2L1 protein inhibits the reaction [Cytarabine results in increased degradation of PARP1 protein] (PMID 8840993)
- [Cytarabine co-treated with TNFSF10 protein] results in increased expression of BID protein (PMID 12780785)
- CALCR results in increased susceptibility to Cytarabine (PMID 21755009)
- [Cytarabine co-treated with TNFSF10 protein] results in increased activity of CASP3 protein (PMID 12780785)
- Cytarabine results in increased cleavage of and results in increased activity of CASP3 protein (PMID 8840993)
- [Cytarabine co-treated with TNFSF10 protein] results in increased activity of CASP8 protein (PMID 12780785)
- Cytarabine promotes the reaction [TNFSF10 protein results in increased activity of CASP8 protein] (PMID 18549619)
- Cytarabine results in increased expression of and results in increased cleavage of CASP8 protein (PMID 22010212)
- Caffeine inhibits the reaction [Cytarabine results in increased expression of CDKN1A protein] (PMID 17977830)
- [fludarabine co-treated with Cytarabine co-treated with Docetaxel] results in increased expression of CDKN1A protein (PMID 9703875)
- [Cytarabine co-treated with [Fatty Acids, Omega-3 results in increased abundance of [Eicosapentaenoic Acid co-treated with Docosahexaenoic Acids]]] results in increased expression of CXCL8 mRNA (PMID 39613235)
- [Cytarabine co-treated with Fatty Acids, Omega-3] results in increased expression of CXCL8 mRNA (PMID 39613235)
- [Cytarabine co-treated with [[ferric ammonium citrate results in increased abundance of Iron] co-treated with [Fatty Acids, Omega-3 results in increased abundance of [Eicosapentaenoic Acid co-treated with Docosahexaenoic Acids]]]] results in increased expression of CXCL8 mRNA (PMID 39613235)
- [Cytarabine co-treated with [ferric ammonium citrate results in increased abundance of Iron]] results in increased expression of CXCL8 mRNA (PMID 39613235)
- DCK gene polymorphism results in decreased susceptibility to Cytarabine (PMID 18381442)
- EDN1 mutant form inhibits the reaction [VEGFC protein results in decreased susceptibility to Cytarabine] (PMID 24184161)
- GAPDH protein results in increased susceptibility to Cytarabine (PMID 19628630)
- GSTM1 gene polymorphism affects the susceptibility to Cytarabine (PMID 15713801)
- HMGB1 protein results in decreased susceptibility to Cytarabine (PMID 27807322)
- KMO results in increased susceptibility to Cytarabine (PMID 21755009)
- KMT2A gene mutant form results in increased susceptibility to Cytarabine (PMID 14712291)
- LYL1 protein results in decreased susceptibility to Cytarabine (PMID 16094422)
- MTHFR protein affects the susceptibility to Cytarabine (PMID 18202788)
- [Cytarabine co-treated with TNFSF10 protein] results in increased cleavage of PARP1 protein (PMID 12780785)
- Cytarabine inhibits the reaction [Decitabine results in increased expression of PDLIM4 mRNA] (PMID 17634552)
- edelfosine inhibits the reaction [Cytarabine affects the localization of PLCB2 protein] (PMID 9295281)
- PRKCZ protein results in decreased susceptibility to Cytarabine (PMID 21863889)
- PTEN protein results in increased susceptibility to Cytarabine (PMID 22185283)
- PTGS2 mutant form inhibits the reaction [VEGFC protein results in decreased susceptibility to Cytarabine] (PMID 24184161)
- calyculin A inhibits the reaction [Cytarabine results in decreased activity of RELA protein] (PMID 12853972)
- SFN protein results in decreased susceptibility to Cytarabine (PMID 25189999)
- Cytarabine inhibits the reaction [SLC28A1 protein results in increased transport of Uridine] (PMID 10772724)
- SLC29A1 gene polymorphism results in decreased susceptibility to Cytarabine (PMID 18381442)
- Cytarabine promotes the reaction [SNCA protein mutant form results in increased susceptibility to ferrous chloride] (PMID 14535945)
- Cytarabine promotes the reaction [SNCA protein mutant form results in increased susceptibility to Iron] (PMID 14535945)
- STMN4 results in increased susceptibility to Cytarabine (PMID 21755009)
- TIMP3 gene modified form results in decreased susceptibility to Cytarabine (PMID 18202788)
- TIMP3 protein affects the susceptibility to Cytarabine (PMID 18202788)
- [Cytarabine co-treated with [ferric ammonium citrate results in increased abundance of Iron]] results in increased expression of TNF mRNA (PMID 39613235)
- Cytarabine promotes the reaction [TNFSF10 protein results in increased expression of TNFRSF10B protein] (PMID 18549619)
- Caffeine inhibits the reaction [Cytarabine results in increased expression of TP53 protein] (PMID 17977830)
- Caffeine inhibits the reaction [Cytarabine results in increased phosphorylation of TP53 protein] (PMID 17977830)
- [Cytarabine co-treated with [Fatty Acids, Omega-3 results in increased abundance of [Eicosapentaenoic Acid co-treated with Docosahexaenoic Acids]]] results in increased expression of TP53 mRNA (PMID 39613235)
- [Cytarabine co-treated with Fatty Acids, Omega-3] results in increased expression of TP53 mRNA (PMID 39613235)
- [Cytarabine co-treated with [[ferric ammonium citrate results in increased abundance of Iron] co-treated with [Fatty Acids, Omega-3 results in increased abundance of [Eicosapentaenoic Acid co-treated with Docosahexaenoic Acids]]]] results in increased expression of TP53 mRNA (PMID 39613235)
- [Cytarabine co-treated with [ferric ammonium citrate results in increased abundance of Iron]] results in increased expression of TP53 mRNA (PMID 39613235)
- [fludarabine co-treated with Cytarabine co-treated with Docetaxel] results in increased expression of TP53 protein (PMID 9703875)
- TP53 gene mutant form results in increased susceptibility to Cytarabine (PMID 24675086)
- TP53I11 results in increased susceptibility to Cytarabine (PMID 21755009)
- TYMS gene polymorphism affects the susceptibility to Cytarabine (PMID 15713801)
- VDR gene polymorphism affects the susceptibility to Cytarabine (PMID 15713801)
- VEGFC protein results in decreased susceptibility to Cytarabine (PMID 24184161)
- XIAP protein results in increased susceptibility to Cytarabine (PMID 10815900)

Effects on cell and tissue processes:
- 1,2-bis(2-aminophenoxy)ethane N,N,N',N'-tetraacetic acid acetoxymethyl ester inhibits the reaction [Staurosporine promotes the reaction [Cytarabine results in increased apoptotic DNA fragmentation]], in U937 Cells (PMID 7949469)
- 1,2-bis(2-aminophenoxy)ethane N,N,N',N'-tetraacetic acid acetoxymethyl ester inhibits the reaction [Staurosporine promotes the reaction [Cytarabine results in increased apoptotic DNA fragmentation]], in HL-60 Cells (PMID 7949469)
- calphostin C promotes the reaction [Cytarabine results in increased apoptotic DNA fragmentation], in U937 Cells (PMID 7949469)
- calphostin C promotes the reaction [Cytarabine results in increased apoptotic DNA fragmentation], in HL-60 Cells (PMID 7949469)
- chelerythrine promotes the reaction [Cytarabine results in increased apoptotic DNA fragmentation], in U937 Cells (PMID 7949469)
- chelerythrine promotes the reaction [Cytarabine results in increased apoptotic DNA fragmentation], in HL-60 Cells (PMID 7949469)
- Cytarabine promotes the reaction [6-methyl-2-isopropylsulfonyloxy-1(H)-isoindole-1,3-dione results in increased apoptotic DNA fragmentation], in Cells, Cultured (PMID 10470093)
- Cytarabine promotes the reaction [Gemcitabine results in increased apoptotic DNA fragmentation], in Leukocytes, Mononuclear, Tumor Cells, Cultured (PMID 9172997)
- Cytarabine results in increased apoptotic DNA fragmentation, in HL-60 Cells (PMID 1450413, 7949469, 8840993)
- Cytarabine results in increased apoptotic DNA fragmentation, in Jurkat Cells (PMID 12853972)
- Cytarabine results in increased apoptotic DNA fragmentation, in U937 Cells (PMID 7949469)
- Cytarabine results in increased apoptotic DNA fragmentation, in Cells, Cultured (PMID 10470093)
- [fludarabine co-treated with Cytarabine co-treated with Docetaxel] results in increased apoptotic DNA fragmentation, in Tumor Cells, Cultured (PMID 9703875)
- PIXY321 fusion protein, recombinant promotes the reaction [Cytarabine results in increased apoptotic DNA fragmentation], in HL-60 Cells (PMID 1450413)
- Staurosporine promotes the reaction [Cytarabine results in increased apoptotic DNA fragmentation], in U937 Cells (PMID 7949469)
- Staurosporine promotes the reaction [Cytarabine results in increased apoptotic DNA fragmentation], in HL-60 Cells (PMID 7949469)
- Zinc inhibits the reaction [Staurosporine promotes the reaction [Cytarabine results in increased apoptotic DNA fragmentation]], in U937 Cells (PMID 7949469)
- Zinc inhibits the reaction [Staurosporine promotes the reaction [Cytarabine results in increased apoptotic DNA fragmentation]], in HL-60 Cells (PMID 7949469)
- Acetylcysteine inhibits the reaction [Cytarabine results in increased apoptotic process], in Blood Cells, HL-60 Cells (PMID 10353256)
- BCL2L1 protein inhibits the reaction [Cytarabine results in increased apoptotic process], in HL-60 Cells (PMID 8840993)
- BCL2 protein affects the reaction [Cytarabine results in increased apoptotic process], in HL-60 Cells (PMID 15631654)
- BCL2 protein inhibits the reaction [Cytarabine results in increased apoptotic process], in HL-60 Cells (PMID 8840993)
- [bryostatin 1 co-treated with mezerein] promotes the reaction [Cytarabine results in increased apoptotic process], in HL-60 Cells (PMID 8892972)
- bryostatin 1 promotes the reaction [Cytarabine results in increased apoptotic process], in HL-60 Cells (PMID 8892972)
- bryostatin 1 promotes the reaction [Cytarabine results in increased apoptotic process], in U937 Cells (PMID 8892972)
- Calcimycin inhibits the reaction [bryostatin 1 promotes the reaction [Cytarabine results in increased apoptotic process]], in HL-60 Cells (PMID 8892972)
- calyculin A inhibits the reaction [Cytarabine results in increased apoptotic process], in Jurkat Cells (PMID 12853972)
- CAT protein inhibits the reaction [Cytarabine results in increased apoptotic process], in Blood Cells, HL-60 Cells (PMID 10353256)
- [Cytarabine co-treated with 10-propargyl-10-deazaaminopterin] results in increased apoptotic process, in Tumor Cells, Cultured (PMID 16467107)
- [Cytarabine co-treated with TNFSF10 protein] results in increased apoptotic process, in Tumor Cells, Cultured (PMID 12780785)
- Cytarabine promotes the reaction [6-methyl-2-isopropylsulfonyloxy-1(H)-isoindole-1,3-dione results in increased apoptotic process], in Cells, Cultured (PMID 10470093)
- Cytarabine promotes the reaction [alvocidib results in increased apoptotic process], in Bone Marrow, Tumor Cells, Cultured (PMID 12538483)
- Cytarabine promotes the reaction [Bortezomib results in increased apoptotic process], in Bone Marrow, Myeloid Progenitor Cells, Cell Line, Tumor (PMID 21740082)
- Cytarabine promotes the reaction [Cisplatin results in increased apoptotic process], in Jurkat Cells (PMID 12853972)
- Cytarabine promotes the reaction [Etoposide results in increased apoptotic process], in Jurkat Cells (PMID 12853972)
